EC 3.3.2.6: leukotriene-A4 hydrolase (BRENDA) (part 1 of 7)
Reaction: leukotriene A4 + H2O = leukotriene B4
Class: Hydrolases > Acting on ether bonds > Ether hydrolases
Synonyms: hydrolase, leukotriene A4, leukotriene A(4) hydrolase, leukotriene A4 hydrolase, leukotriene A4 hydrolase/aminopeptidase, leukotriene hydrolase A4, leukotriene-A4 hydrolase, leukotriene-A4-hydrolase, LT A4 hydrolase, LTA-4 hydrolase, LTA4 hydrolase, LTA4-h, LTA4H
KEGG pathways: Arachidonic acid metabolism
MetaCyc pathways: arachidonate metabolites biosynthesis; aspirin triggered resolvin E biosynthesis; icosapentaenoate metabolites biosynthesis; leukotriene biosynthesis

Evans, J.F.; Dupuis, P.; Ford-Hutchinson, A.W. Purification and characterisation of leukotriene A4 hydrolase from rat neutrophils (1985), Biochim. Biophys. Acta, 840, 43-50.
Organisms: Rattus norvegicus
Natural substrates and products: leukotriene A4 + H2O -> leukotriene B4 (biosynthesis of leukotriene B4)
Substrates and products: leukotriene A4 + H2O -> leukotriene B4 (highly specific)
KM: 0.02-0.03 mM for leukotriene A4 (pH 7.7-7.8, 37°C)
Localisation: cytosol
Source tissue: neutrophil
Subunits: monomer (1 * 68000, SDS-PAGE)
Molecular weight: 50000 Da (gel filtration); 68000 Da (1 * 68000, SDS-PAGE)
pH optimum: 7.8
Storage: -20°C, 30% glycerol, stable for at least 2 months

Ohishi, N.; Izumi, T.; Seyama, Y.; Shimizu, T. Purification and characterization of human lung leukotriene A4 hydrolase (1990), Methods Enzymol., 187, 286-295.
Organisms: Homo sapiens
Substrates and products: leukotriene A4 + H2O -> leukotriene B4; neutrophil LTA4 hydrolase also converts LTA5 to LTB5, less efficiently than LTA4 to LTB4
Inhibitors (-): 7,11-trans-9-cis-Leukotriene A4; 7-trans-9,11-cis-Leukotriene A4; ammonium sulfate; HgCl2; KCl; leukotriene A4 methyl ester; N-ethylmaleimide; PCMB
Ki: 0.0005 mM for HgCl2 (pH 7.8, 37°C); 0.0007 mM for PCMB (pH 7.8, 37°C); 3 mM for NEM (pH 7.8, 37°C)
Specific activity: 0.22 µmol/min/mg
Source tissue: erythrocyte; lung; neutrophil
pI: 5.1 (chromatofocusing)
pH stability: 7.8 (unstable in aqueous buffer solutions at 25°C, half-life less than 10 s)
Thermal stability: 25 °C (unstable in aqueous buffer solutions at pH 7.8, half-life less than 10 s)
Storage: 4°C, stable for at least 1 month
Organic solvents: enzyme is unstable in aqueous buffer solutions at pH 7.8 and 25°C and nonenzymatically hydrolysed, half-life less than 10 s
Cloning: expression in Escherichia coli

Haeggström, J.Z. Cytosolic liver enzymes catalyzing hydrolysis of leukotriene A4 to leukotriene B4 and 5,6-dihydroxyeicosatetraenoic acid (1990), Methods Enzymol., 187, 324-334.
Organisms: Cavia porcellus
Substrates and products: leukotriene A4 + H2O -> leukotriene B4 (i.e. 5(S)-trans-5,6-oxido-7,9-trans-11,14-cis-eicosatetraenoic acid)
Inhibitors (-): leukotriene A4
Localisation: cytosol
Source tissue: liver
pH optimum: 8
pI: 6.2 (chromatofocusing)
pH stability: 7.8 (without any organic solvent at 25°C the half-life is less than 10 s, stability increases at higher pH)
Thermal stability: 25 °C (without any organic solvent at pH 7.4 the half-life is less than 10 s, stability increases at lower temperature)
Organic solvents: without any organic solvent at pH 7.4 and 25°C the half-life is less than 10 s

Samuelsson, B.; Funk, C.D. Enzymes involved in the biosynthesis of leukotriene B4 (1989), J. Biol. Chem., 264, 19469-19472.
Organisms: Cavia porcellus, Homo sapiens, Rattus norvegicus
Natural substrates and products: leukotriene A4 + H2O -> leukotriene B4 (biosynthesis of leukotriene B4) [Homo sapiens, Rattus norvegicus]
Substrates and products: leukotriene A4 + H2O -> leukotriene B4 [Cavia porcellus, Homo sapiens, Rattus norvegicus]
Inhibitors (-): leukotriene A4 [Cavia porcellus, Rattus norvegicus]; leukotriene A4 (suicide inactivation) [Homo sapiens]
Localisation: cytosol [Cavia porcellus, Homo sapiens, Rattus norvegicus]
Source tissue: erythrocyte [Homo sapiens]; leukocyte [Rattus norvegicus]; leukocyte (peripheral) [Homo sapiens]; liver [Cavia porcellus, Homo sapiens, Rattus norvegicus]; lung [Cavia porcellus, Homo sapiens, Rattus norvegicus]; neutrophil [Homo sapiens, Rattus norvegicus]
Application: medicine (the enzyme catalyses the hydrolysis of leukotriene A4 into the proinflammatory substance leukotriene B4) [Cavia porcellus, Homo sapiens, Rattus norvegicus]

Bigby, T.D.; Lee, D.M.; Minami, M.; Ohishi, N.; Shimizu, T.; Baker, J.R. Characterization of human airway epithelial cell leukotriene A4 hydrolase (1994), Am. J. Respir. Cell Mol. Biol., 11, 615-624.
Organisms: Homo sapiens
Substrates and products: leukotriene A4 + H2O -> leukotriene B4
Source tissue: endothelial cell; respiratory epithelium
Molecular weight: 69000 Da (gel filtration)

Gierse, J.K.; Luckow, V.A.; Askonas, L.J.; Duffin, K.L.; Aykent, S.; Bild, G.S.; Rodi, C.P.; Sullivan, P.M.; Bourner, M.J. High-level expression and purification of human leukotriene A4 hydrolase from insect cells infected with a baculovirus vector (1993), Protein Expr. Purif., 4, 358-366.
Organisms: Homo sapiens
Reaction and mechanism: leukotriene A4 + H2O = leukotriene B4 (bifunctional enzyme acting as an epoxide hydrolase and also as an aminopeptidase)
Substrates and products: leukotriene A4 + H2O -> leukotriene B4
Source tissue: placenta
pI: 5.1 (isoform 1); 5.3 (isoform 2)
Cloning: high-level expression enzyme in Spodoptera frugiperda cells infected with baculovirus vector

Radmark, O.; Shimizu, T.; Jörnvall, H.; Samuelsson, B. Leukotriene A4 hydrolase in human leukocytes. Purification and properties (1984), J. Biol. Chem., 259, 12339-12345.
Organisms: Homo sapiens
Natural substrates and products: leukotriene A4 + H2O -> leukotriene B4 (biosynthesis of leukotriene B4)
Substrates and products: leukotriene A4 + H2O -> leukotriene B4
KM: 0.02-0.03 mM for leukotriene A4 (pH 7.7-7.8, 37°C); 0.022 mM for leukotriene A4 (pH 7.7-8.0, 2°C); 0.023 mM for leukotriene A4 (pH 7.7-8.0, 37°C)
kcat: 2.08 s-1 for leukotriene A4 (pH 7.7-8.0, 37°C)
Localisation: soluble
Source tissue: leukocyte; lung
Subunits: monomer (1 * 68000-70000, SDS-PAGE)
Molecular weight: 48000-49000 Da (gel filtration)
pH optimum: 8-9
Temperature optimum: 37 °C (assay at)
Thermal stability: 70 °C (5 min, complete loss of activity)
Storage: 4°C, stable for 1 week
Application: medicine (the enzyme catalyses the hydrolysis of leukotriene A4 into the proinflammatory substance leukotriene B4)

Haeggström, J.; Radmark, O.; Fitzpatrick, F.A. Leukotriene A4-hydrolase activity in guinea pig and human liver (1985), Biochim. Biophys. Acta, 835, 378-384.
Organisms: Cavia porcellus, Homo sapiens
Natural substrates and products: leukotriene A4 + H2O -> leukotriene B4 (biosynthesis of leukotriene B4) [Homo sapiens]
Substrates and products: leukotriene A4 + H2O -> leukotriene B4 [Cavia porcellus, Homo sapiens]
Source tissue: kidney [Cavia porcellus, Homo sapiens]; liver [Cavia porcellus, Homo sapiens]; lung [Cavia porcellus, Homo sapiens]
Post-translational modification: enzyme is susceptible to proteolytic digestion [Cavia porcellus]
pH optimum: 7-8.5 [Cavia porcellus]
Thermal stability: 56 °C (1 h, complete loss of activity) [Cavia porcellus]
Storage: -20°C, 95% of activity after 12 days [Cavia porcellus]; 4°C, 50% loss of activity after 12 days [Cavia porcellus]
Application: medicine (the enzyme catalyses the hydrolysis of leukotriene A4 into the proinflammatory substance leukotriene B4) [Cavia porcellus, Homo sapiens]

Haeggström, J.Z.; Wetterholm, A.; Shapiro, R.; Vallee, B.L.; Samuelsson, B. Leukotriene A4 hydrolase: a zinc metalloenzyme (1990), Biochem. Biophys. Res. Commun., 172, 965-970.
Organisms: Homo sapiens
Natural substrates and products: leukotriene A4 + H2O -> leukotriene B4 (biosynthesis of leukotriene B4)
Substrates and products: leukotriene A4 + H2O -> leukotriene B4
Metals and ions: Zinc (zinc content: 1 mol of zinc per mol of enzyme); Zinc (zinc protein)
Inhibitors (-): 1,10-phenanthroline; 8-Hydroxy-quinoline-5-sulfonic acid; not: EDTA, dipicolinic acid
Ki: 0.0003 mM for 1,10-phenanthroline (pH 8.0, 22°C)
Storage: 4°C, 25 mM HEPES, pH 8.0 the apoenzyme is stable for more than 5 weeks
Application: medicine (the enzyme catalyses the hydrolysis of leukotriene A4 into the proinflammatory substance leukotriene B4)

Minami, M.; Ohishi, N.; Mutho, H.; Izumi, T.; Bito, H.; Wada, H.; Seyama, Y.; Toh, H.; Shimizu, T. Leukotriene A4 hydrolase is a zinc-containing aminopeptidase (1990), Biochem. Biophys. Res. Commun., 173, 620-626.
Organisms: Cavia porcellus, Homo sapiens
Reaction and mechanism: leukotriene A4 + H2O = leukotriene B4 (bifunctional enzyme acting as an epoxide hydrolase and also as an aminopeptidase) [Cavia porcellus, Homo sapiens]
Natural substrates and products: leukotriene A4 + H2O -> leukotriene B4 (biosynthesis of leukotriene B4) [Homo sapiens]
Substrates and products: leukotriene A4 + H2O -> leukotriene B4 [Cavia porcellus, Homo sapiens]
Metals and ions: Zinc (recombinant enzyme: 0.7-1 mol of zinc/mol of enzyme) [Homo sapiens]; Zinc (small intestine: 0.99 mol of zinc/mol of enzyme) [Cavia porcellus]; Zinc (zinc protein) [Cavia porcellus, Homo sapiens]
Inhibitors (-): 1,10-phenanthroline [Homo sapiens]; Leu-thiol [Homo sapiens]; PCMB [Cavia porcellus, Homo sapiens]
Source tissue: small intestine [Cavia porcellus]
Application: medicine (the enzyme catalyses the hydrolysis of leukotriene A4 into the proinflammatory substance leukotriene B4) [Cavia porcellus, Homo sapiens]

Haeggström, J.Z.; Wetterholm, A.; Vallee, B.L.; Samuelsson, B. Leukotriene A4 hydrolase: an epoxide hydrolase with peptidase activity (1990), Biochem. Biophys. Res. Commun., 173, 431-437.
Organisms: Homo sapiens
Reaction and mechanism: leukotriene A4 + H2O = leukotriene B4 (bifunctional enzyme acting as an epoxide hydrolase and also as an aminopeptidase)
Natural substrates and products: leukotriene A4 + H2O -> leukotriene B4 (biosynthesis of leukotriene B4)
Substrates and products: leukotriene A4 + H2O -> leukotriene B4
Metals and ions: Co2+ (apoenzyme can be restored by addition of Co2+, peptidase activity exceeds that of enzyme reactivated with zinc); Zinc (zinc protein)
Source tissue: leukocyte
Application: medicine (the enzyme catalyses the hydrolysis of leukotriene A4 into the proinflammatory substance leukotriene B4)

Nathaniel, D.J.; Evans, J.F.; Leblanc, Y.; Leveille, C.; Fitzsimmons, B.J.; Ford-Hutchinson, A.W. Leukotriene A5 is a substrate and an inhibitor of rat and human neutrophil LTA4 hydrolase (1985), Biochem. Biophys. Res. Commun., 131, 827-835.
Organisms: Homo sapiens, Rattus norvegicus
Natural substrates and products: leukotriene A4 + H2O -> leukotriene B4 (biosynthesis of leukotriene B4) [Homo sapiens, Rattus norvegicus]
Substrates and products: leukotriene A4 + H2O -> leukotriene B4 [Homo sapiens, Rattus norvegicus]; leukotriene A5 + H2O -> ? (i.e. 5(S)-trans-5,6-oxido-7,9-trans-11,14,17-cis-eicosatetraenoic acid) [Homo sapiens, Rattus norvegicus]
Inhibitors (-): Leukotriene A5 [Homo sapiens, Rattus norvegicus]
Source tissue: neutrophil [Homo sapiens, Rattus norvegicus]
Application: medicine (the enzyme catalyses the hydrolysis of leukotriene A4 into the proinflammatory substance leukotriene B4) [Homo sapiens, Rattus norvegicus]

Ohishi, N.; Izumi, T.; Minami, M.; Kitamura, S.; Seyama, Y.; Ohkawa, S.; Terao, S.; Yotsumoto, H.; Takaku, F.; Shimizu, T. Leukotriene A4 hydrolase in the human lung. Inactivation of the enzyme with leukotriene A4 isomers (1987), J. Biol. Chem., 262, 10200-10205.
Organisms: Homo sapiens
Natural substrates and products: leukotriene A4 + H2O -> leukotriene B4 (biosynthesis of leukotriene B4)
Substrates and products: leukotriene A4 + H2O -> leukotriene B4
Inhibitors (-): 14,15-Leukotriene A4; HgCl2; leukotriene A4 (suicide inactivation); leukotriene A4 methyl ester; N-ethylmaleimide; PCMB
Ki: 0.0005 mM for HgCl2 (pH 7.8, 37°C); 0.0007 mM for PCMB (pH 7.8, 37°C); 3 mM for NEM (pH 7.8, 37°C)
KM: 0.013-0.014 mM for leukotriene A4 (pH 7.8, 37°C)
Specific activity: 2-3 µmol/min/mg
Source tissue: lung
Subunits: monomer (1 * 68000-70000, SDS-PAGE)
Molecular weight: 49000-50000 Da (gel filtration)
pI: 5.1 (chromatofocusing)

Bito, H.; Ohishi, N.; Miki, I.; Minami, M.; Tanabe, T.; Shimizu, T.; Seyama, Y. Leukotriene A4 hydrolase from guinea pig lung: the presence of two catalytically active forms (1989), J. Biochem., 105, 261-264.
Organisms: Cavia porcellus
Substrates and products: leukotriene A4 + H2O -> leukotriene B4
KM: 0.017 mM for leukotriene A4 (pH 7.8, 37°C)
Specific activity: 0.53 µmol/min/mg
Source tissue: lung
Subunits: x * 70000, SDS-PAGE
Molecular weight: 45000 Da (gel filtration); 70000 Da (x * 70000, SDS-PAGE)
pH optimum: 7.6-8.9
pI: 5.4 (chromatofocusing, isoelectric focusing, in absence of SH reducing reagents); 5.7 (chromatofocusing, isoelectric focusing, in presence of SH reducing reagents)
Application: medicine (the enzyme catalyses the hydrolysis of leukotriene A4 into the proinflammatory substance leukotriene B4)

Haeggström, J.; Bergman, T.; Jörnvall, H.; Radmark, O. Guinea-pig liver leukotriene A4 hydrolase. Purification, characterization and structural properties (1988), Eur. J. Biochem., 174, 717-724.
Organisms: Cavia porcellus
Substrates and products: leukotriene A4 + H2O -> leukotriene B4
KM: 0.027 mM for leukotriene A4 (pH 8.0, 37°C)
Specific activity: 1.8 µmol/min/mg
Source tissue: liver
Subunits: x * 67000-71000, SDS-PAGE
Molecular weight: 42000-46000 Da (gel filtration)
pH optimum: 8
Temperature optimum: 20 °C (assay at)
pI: 6.2 (chromatofocusing)
Application: medicine (the enzyme catalyses the hydrolysis of leukotriene A4 into the proinflammatory substance leukotriene B4)

Oring, L.; Krivi, G.; Fitzpatrick, F.A. Leukotriene A4 hydrolase. Inhibition by bestatin and intrinsic aminopeptidase activity establish its functional resemblance to metallohydrolase enzymes (1991), J. Biol. Chem., 266, 1375-1378.
Organisms: Homo sapiens
Reaction and mechanism: leukotriene A4 + H2O = leukotriene B4 (bifunctional enzyme acting as an epoxide hydrolase and also as an aminopeptidase)
Natural substrates and products: leukotriene A4 + H2O -> leukotriene B4 (biosynthesis of leukotriene B4)
Substrates and products: leukotriene A4 + H2O -> leukotriene B4; lysine-4-nitroanilide + H2O -> lysine + 4-nitroaniline
Inhibitors (-): bestatin (immediate and reversible effect on isolated enzyme); captopril; leukotriene A4
Ki: 0.0002 mM for bestatin (pH 8.0, 37°C); 0.005 mM for leukotriene A4 (pH 8.0, 37°C)
Source tissue: erythrocyte; neutrophil
Application: medicine (the enzyme catalyses the hydrolysis of leukotriene A4 into the proinflammatory substance leukotriene B4)

Wetterholm, A.; Haeggström, J.Z. Leukotriene A4 hydrolase: an anion activated peptidase (1992), Biochim. Biophys. Acta, 1123, 275-281.
Organisms: Homo sapiens
Reaction and mechanism: leukotriene A4 + H2O = leukotriene B4 (bifunctional enzyme acting as an epoxide hydrolase and also as an aminopeptidase)
Natural substrates and products: possible proteolytic function of the enzyme may be limited to the extracellular space
Substrates and products: L-arginine-4-nitroanilide + H2O -> L-arginine + 4-nitroaniline; L-leucine-4-nitroanilide + H2O -> L-leucine + 4-nitroaniline; leukotriene A4 + H2O -> leukotriene B4; lysine-4-nitroanilide + H2O -> lysine + 4-nitroaniline; not: glycine-4-nitroanilide, glutamyl-4-nitroanilide, valine-4-nitroanilide; proline-4-nitroanilide + H2O -> proline + 4-nitroaniline
Metals and ions: Br- (stimulates peptidase and epoxide hydrolase activity (i.e. conversion of leukotriene A4 into leukotriene B4), SCN- most effective, followed by Cl- and Br-); Cl- (stimulates peptidase activity, not epoxide hydrolase activity (i.e. conversion of leukotriene A4 into leukotriene B4), SCN- most effective, followed by Cl- and Br-); thiocyanate (stimulates peptidase and epoxide hydrolase activity (i.e. conversion of leukotriene A4 into leukotriene B4), SCN- most effective, followed by Cl- and Br-)
KM: influence of NaCl and NaSCN on KM; 0.1 mM for proline-4-nitroanilide (pH 7.6, 22°C); 0.1 mM for lysine-4-nitroanilide (pH 7.6, 22°C); 0.2 mM for L-arginine-4-nitroanilide (pH 7.6, 22°C); 0.3 mM for L-leucine-4-nitroanilide (pH 7.6, 22°C); 0.5 mM for alanine-4-nitroanilide (pH 7.6, 22°C)
kcat: 0.04 s-1 for lysine-4-nitroanilide (pH 7.6, 22°C); 0.15 s-1 for L-leucine-4-nitroanilide (pH 7.6, 22°C); 0.15 s-1 for proline-4-nitroanilide (pH 7.6, 22°C); 0.15 s-1 for L-arginine-4-nitroanilide (pH 7.6, 22°C); 0.15-2.4 s-1 for leukotriene A4 (value depending on NaSCN concentration); 0.6 s-1 for alanine-4-nitroanilide (pH 7.6, 22°C)
Source tissue: leukocyte
pH optimum: 7.5
pH range: 6.5-8.5 (about 25% of activity maximum at pH 6.5 and 8.5)
Temperature optimum: 37 °C
Temperature range: 22 °C (22°C: 53% of activity maximum, 50°C: 33% of activity maximum)

Wetterholm, A.; Medina, J.F.; Radmark, O.; Shapiro, R.; Haeggström, J.Z.; Vallee, B.L.; Samuelsson, B. Recombinant mouse leukotriene A4 hydrolase: a zinc metalloenzyme with dual enzymatic activities (1991), Biochim. Biophys. Acta, 1080, 96-102.
Organisms: Mus musculus
Reaction and mechanism: leukotriene A4 + H2O = leukotriene B4 (bifunctional enzyme acting as an epoxide hydrolase and also as an aminopeptidase)
Substrates and products: L-alanine-4-nitroanilide + H2O -> L-alanine + 4-nitroaniline; leukotriene A4 + H2O -> leukotriene B4
Metals and ions: Co2+ (apoenzyme is inactive and can be reactivated by addition of stoichiometric amounts of zinc and cobalt); Zinc (apoenzyme is inactive and can be reactivated by addition of stoichiometric amounts of zinc and cobalt); Zinc (zinc content: 1 mol of zinc per mol of enzyme); Zinc (zinc protein)
KM: 0.005 mM for leukotriene A4 (pH 8.0, 0°C); 0.68 mM for L-alanine-4-nitroanilide (pH 8.0, 37°C)
Specific activity: 0.185 µmol/min/mg
Subunits: x * 69000, SDS-PAGE
Molecular weight: 69000 Da (x * 69000, SDS-PAGE)
pI: 5.5 (chromatofocusing)
Cloning: expression in Escherichia coli as a fusion protein with ten additional amino acids at the amino terminus
Purification: recombinant enzyme, expression in Escherichia coli as a fusion protein with ten additional amino acids at the amino terminus
Application: medicine (the enzyme catalyses the hydrolysis of leukotriene A4 into the proinflammatory substance leukotriene B4)

Makita, N.; Funk, C.D.; Imai, E.; Hoover, R.L.; Badr, K.F. Molecular cloning and functional expression of rat leukotriene A4 hydrolase using the polymerase chain reaction (1992), FEBS Lett., 299, 273-277.
Organisms: Rattus norvegicus
Natural substrates and products: leukotriene A4 + H2O -> leukotriene B4 (biosynthesis of leukotriene B4)
Substrates and products: leukotriene A4 + H2O -> leukotriene B4
Molecular weight: 69000 Da (calculated from DNA sequence)
Application: medicine (the enzyme catalyses the hydrolysis of leukotriene A4 into the proinflammatory substance leukotriene B4)

Minami, M.; Bito, H.; Ohishi, N.; Tsuge, H.; Miyano, M.; Mori, M.; Wada, H.; Mutoh, H.; Shimada, S.; Izumi, T.; Abe, K.; Shimizu, T. Leukotriene A4 hydrolase, a bifunctional enzyme. Distinction of leukotriene A4 hydrolase and aminopeptidase activities by site-directed mutagenesis at Glu-297 (1992), FEBS Lett., 309, 353-357.
Organisms: Homo sapiens
Natural substrates and products: leukotriene A4 + H2O -> leukotriene B4 (biosynthesis of leukotriene B4)
Substrates and products: leukotriene A4 + H2O -> leukotriene B4; either glutamic or glutamine moiety at amino acid 297 is required for full LTA4 hydrolase activity, free carboxylic acid of glutamic acid is essential for aminopeptidase
Metals and ions: Zinc (zinc protein)
Variants: E297A (30% hydrolase activity, 25% peptidase activity, in comparison to 100% hydrolase- and peptidase activity of wild-type enzyme); E297D (17% hydrolase activity, 38% peptidase activity, in comparison to 100% hydrolase- and peptidase activity of wild-type enzyme); E297K (13% hydrolase activity, 16% peptidase activity, in comparison to 100% hydrolase- and peptidase activity of wild-type enzyme); E297Q (104% hydrolase activity, 14% peptidase activity, in comparison to 100% hydrolase- and peptidase activity of wild-type enzyme); E319K (0% hydrolase activity, 12% peptidase activity, in comparison to 100% hydrolase- and peptidase activity of wild-type enzyme); Y384F (0% hydrolase activity, 13% peptidase activity, in comparison to 100% hydrolase- and peptidase activity of wild-type enzyme)
Cloning: expression in Escherichia coli
Application: medicine (the enzyme catalyses the hydrolysis of leukotriene A4 into the proinflammatory substance leukotriene B4)

Yuan, W.; Wong, C.H.; Haeggström, J.Z.; Wetterholm, A.; Samuelsson, B. Novel tight-binding inhibitors of leukotriene A4 hydrolase (1992), J. Am. Chem. Soc., 114, 6552-6553.
Organisms: Homo sapiens
Natural substrates and products: leukotriene A4 + H2O -> leukotriene B4 (one of the physiologically important processes in the arachidonic acid biosynthetic pathway, leukotriene B4 is a proinflammatory mediator which stimulates adhesion of circulating neutrophils to vascular endothelium and directs their migration towards sites of inflammation); leukotriene A4 + H2O -> leukotriene B4 (biosynthesis of leukotriene B4)
Substrates and products: leukotriene A4 + H2O -> leukotriene B4
Metals and ions: Zinc (zinc protein)
Inhibitors (-): 2-oxo-3-amino carboxylic esters (contain a transition state mimic of the enzyme-catalyzed amide cleavage as a core and additional complementary components which resemble the hydrophobic nature of the conjugated polyene system of the natural substrate LTA4)
Source tissue: leukocyte
Application: medicine (the enzyme catalyses the hydrolysis of leukotriene A4 into the proinflammatory substance leukotriene B4)

Tsuge, H.; Ago, H.; Aoki, M.; Furuno, M.; Noma, M.; Miyano, M. Crystallization and preliminary X-ray crystallographic studies of recombinant human leukotriene A4 hydrolase complexed with bestatin (1994), J. Mol. Biol., 238, 854-856.
Organisms: Homo sapiens
Natural substrates and products: leukotriene A4 + H2O -> leukotriene B4 (biosynthesis of leukotriene B4)
Substrates and products: leukotriene A4 + H2O -> leukotriene B4
Inhibitors (-): bestatin
Crystal structure: crystal structure of enzyme complexed with bestatin
Cloning: overexpressed in Escherichia coli YA21 using pEX85 vector
Application: medicine (the enzyme catalyses the hydrolysis of leukotriene A4 into the proinflammatory substance leukotriene B4)

Iversen, L.; Kristensen, P.; Nissen, J.B.; Merrick, W.C.; Kragballe, K. Purification and characterization of leukotriene A4 hydrolase from human epidermis (1995), FEBS Lett., 358, 316-322.
Organisms: Homo sapiens
Natural substrates and products: leukotriene A4 + H2O -> leukotriene B4 (central enzyme in leukotriene B4 formation, it is likely to be involved in transcellular leukotriene formation)
Substrates and products: leukotriene A4 + H2O -> leukotriene B4
Source tissue: epidermis; keratinocyte (cultured); neutrophil
Subunits: x * 70000, SDS-PAGE
Molecular weight: 70000 Da (x * 70000, SDS-PAGE)
pH optimum: 7.5-8.5
pI: 5.1 (chromatofocusing)
Application: medicine (the enzyme catalyses the hydrolysis of leukotriene A4 into the proinflammatory substance leukotriene B4)

Ollmann, I.R.; Hogg, J.H.; Munoz, B.; Haeggstrom, J.Z.; Samuelsson, B.; Wong, C.H. Investigation of the inhibition of leukotriene A4 hydrolase (1995), Bioorg. Med. Chem., 3, 969-995.
Organisms: Mus musculus
Reaction and mechanism: leukotriene A4 + H2O = leukotriene B4 (mechanism); leukotriene A4 + H2O = leukotriene B4 (bifunctional enzyme acting as an epoxide hydrolase and also as an aminopeptidase)
Substrates and products: leukotriene A4 + H2O -> leukotriene B4
Metals and ions: Zinc (zinc protein)
Inhibitors (-): (2S)-2-amino-3-[4-(benzyloxy)phenyl]propane-1-thiol (it are about 50 derivates and related structures synthesized and assayed their inhibition of enzyme catalyzes hxdrolysis of L-alanine-4-nitroanilide)
Ki: 0.046 mM for 2-oxo-3-amino carboxylic ester
kcat: 0.7 s-1 for leukotriene A4
Application: medicine (the enzyme catalyses the hydrolysis of leukotriene A4 into the proinflammatory substance leukotriene B4)

Wetterholm, A.; Haeggstrom, J.Z.; Samuelsson, B.; Yuan, W.; Munoz, B.; Wong, C.H. Potent and selective inhibitors of leukotriene A4 hydrolase: effects on purified enzyme and human polymorphonuclear leukocytes (1995), J. Pharmacol. Exp. Ther., 275, 31-37.
Organisms: Homo sapiens
Reaction and mechanism: leukotriene A4 + H2O = leukotriene B4 (bifunctional enzyme acting as an epoxide hydrolase and also as an aminopeptidase)
Natural substrates and products: leukotriene A4 + H2O -> leukotriene B4 (biosynthesis of leukotriene B4)
Substrates and products: leukotriene A4 + H2O -> leukotriene B4
Metals and ions: Zinc (zinc protein)
Inhibitors (-): 2-oxo-3-amino carboxylic esters; thioamine
Source tissue: leukocyte
Application: medicine (the enzyme catalyses the hydrolysis of leukotriene A4 into the proinflammatory substance leukotriene B4)

Wetterholm, A.; Macchia, L.; Haeggstroem, J.Z. Metal inhibition of LTA4 hydrolase and cellular 5-lipoxygenase activity (1995), Adv. Prostaglandin Thromboxane Leukot. Res., 23, 179-181.
Organisms: Homo sapiens
Reaction and mechanism: leukotriene A4 + H2O = leukotriene B4 (bifunctional enzyme acting as an epoxide hydrolase and also as an aminopeptidase)
Substrates and products: leukotriene A4 + H2O -> leukotriene B4
Metals and ions: Zinc (zinc protein)
Inhibitors (-): Cd2+; Co2+; Cu2+; Ni2+; Zn2+

Mueller, M.J.; Samuelsson, B.; Haeggstrom, J.Z. Chemical modification of leukotriene A4 hydrolase. Indications for essential tyrosyl and arginyl residues at the active site (1995), Biochemistry, 34, 3536-3543.
Organisms: Homo sapiens
Reaction and mechanism: leukotriene A4 + H2O = leukotriene B4 (bifunctional enzyme acting as an epoxide hydrolase and also as an aminopeptidase)
Natural substrates and products: leukotriene A4 + H2O -> leukotriene B4 (biosynthesis of leukotriene B4)
Substrates and products: leukotriene A4 + H2O -> leukotriene B4
Metals and ions: Zinc (zinc protein)
Inhibitors (-): 1-chloro-2,4-dinitrobenzene (weak); 2,3-Butanedione (preincubation with bestatin partially protects enzyme from inactivation); Acetic anhydride (complete loss of peptidase activity and epoxide hydrolase activity); bestatin (no influence); citraconic anhydride (complete loss of peptidase activity and epoxide hydrolase activity); diamide/glutathione combination (complete loss of peptidase activity and epoxide hydrolase activity); iodoacetamide (weak); iodoacetic acid (weak); methyl methanethiosulfonate (inhibition of epoxide hydrolase activity, stimulation of peptidase activity); not diethyl dicarbonate; N-Acetylimidazole (75 min, loss of 92% peptidase activity and 78% of epoxide hydrolase activity, both activities are restored by hydroxylamine and bestatin protects); N-ethylmaleimide (weak); Phenylglyoxal (preincubation with captopril protects enzyme from inactivation); Tetranitromethane (preincubation with bestatin prevents the inactivation); Trinitrobenzenesulfonate (complete loss of peptidase activity and epoxide hydrolase activity)
KM: 0.47 mM for alanine-4-nitroanilide (pH 7.5, 25°C)
Purification: recombinant enzyme
Application: medicine (the enzyme catalyses the hydrolysis of leukotriene A4 into the proinflammatory substance leukotriene B4)

Mueller, M.J.; Blomster, M.; Oppermann, U.C.; Jornvall, H.; Samuelsson, B.; Haeggstrom, J.Z. Leukotriene A4 hydrolase: protection from mechanism-based inactivation by mutation of tyrosine-378 (1996), Proc. Natl. Acad. Sci. USA, 93, 5931-5935.
Organisms: Homo sapiens
Natural substrates and products: leukotriene A4 + H2O -> leukotriene B4 (biosynthesis of leukotriene B4)
Substrates and products: leukotriene A4 + H2O -> leukotriene B4
Metals and ions: Zinc (zinc protein)
Inhibitors (-): leukotriene A4 (suicide inactivation via an apparently mechanism-based irreversible binding of leukotriene A4 to the protein in a 1:1 stoichiometry, comparison of inactivation of wild-type and mutant enzymes, Tyr378 is a residue, which is involved in the binding of leukotriene A4)
KM: 0.006 mM for leukotriene A4 (pH 8.0, 22°C, wild-type enzyme); 0.023 mM for leukotriene A4 (pH 8.0, 22°C, mutant Y378F)
kcat: 0.85 s-1 for leukotriene A4 (pH 8.0, 22°C, wild-type enzyme); 2.09 s-1 for leukotriene A4 (pH 8.0, 22°C, mutant Y378F)
Specific activity: 0.692 µmol/min/mg (in comparison with mutant enzymes)
Variants: S379A (26% hydrolase activity, 4% peptidase activity, in comparison to 100% hydrolase- and peptidase activity of wild-type enzyme); S380A (54% hydrolase activity, 68% peptidase activity, in comparison to 100% hydrolase- and peptidase activity of wild-type enzyme); Y378F (173% hydrolase activity, 43% peptidase activity, in comparison to 100% hydrolase- and peptidase activity of wild-type enzyme, mutant enzyme is resistant to suicide inactivation); Y378Q (34% hydrolase activity, 1.6% peptidase activity, in comparison to 100% hydrolase- and peptidase activity of wild-type enzyme, mutant enzyme is resistant to suicide inactivation)
Cloning: wild-type and mutant enzymes expressed in Escherichia coli
Application: medicine (the enzyme catalyses the hydrolysis of leukotriene A4 into the proinflammatory substance leukotriene B4)

Mueller, M.J.; Andberg, M.B.; Samuelsson, B.; Haeggstrom, J.Z. Leukotriene A4 hydrolase, mutation of tyrosine 378 allows conversion of leukotriene A4 into an isomer of leukotriene B4 (1996), J. Biol. Chem., 271, 24345-24348.
Organisms: Homo sapiens
Natural substrates and products: leukotriene A4 + H2O -> leukotriene B4 (biosynthesis of leukotriene B4)
Substrates and products: leukotriene A4 + H2O -> leukotriene B4
KM: 0.006 mM for leukotriene A4 (pH 8.0, 22°C, wild-type enzyme); 0.023 mM for leukotriene A4 (pH 8.0, 22°C, mutant Y378F)
kcat: 0.85 s-1 for leukotriene A4 (pH 8.0, 22°C, wild-type enzyme); 2.09 s-1 for leukotriene A4 (pH 8.0, 22°C, mutant Y378F)
Variants: Y378F (products are leukotriene B4 and 5S,12R-dihydroxy-6,10-trans-8,14-cis-eicosatetraenic acid, 203% hydrolase activity, 81% peptidase activity, in comparison to 100% hydrolase- and peptidase activity of wild-type enzyme); Y378Q (products are leukotriene B4 and 5S,12R-dihydroxy-6,10-trans-8,14-cis-eicosatetraenic acid, 45% hydrolase activity, 3% peptidase activity, in comparison to 100% hydrolase- and peptidase activity of wild-type enzyme)
Application: medicine (the enzyme catalyses the hydrolysis of leukotriene A4 into the proinflammatory substance leukotriene B4)

Wetterholm, A.; Haeggstrom, J.Z. Leukotriene A4 hydrolase: differential inhibition of the catalytic activities by divalent cations (1997), Adv. Exp. Med. Biol., 400A, 153-157.
Organisms: Homo sapiens
Natural substrates and products: leukotriene A4 + H2O -> leukotriene B4
Metals and ions: Zinc (zinc protein)
Inhibitors (-): Co2+ (reversible by addition of EDTA); Zn2+ (reversible by addition of EDTA)
Application: medicine (the enzyme catalyses the hydrolysis of leukotriene A4 into the proinflammatory substance leukotriene B4)

Mueller, M.J.; Andberg, M.; Haeggstrom, J.Z. Analysis of the molecular mechanism of substrate-mediated inactivation of leukotriene A4 hydrolase (1998), J. Biol. Chem., 273, 11570-11575.
Organisms: Homo sapiens
Natural substrates and products: leukotriene A4 + H2O -> leukotriene B4 (biosynthesis of leukotriene B4)
Substrates and products: leukotriene A4 + H2O -> leukotriene B4
Metals and ions: Zinc (zinc protein)
Inhibitors (-): leukotriene A4 (comparison of inactivation of wild-type and mutant enzymes; suicide inactivation); leukotriene A4 ethyl ester (comparison of inactivation of wild-type and mutant enzymes); leukotriene A4 methyl ester (comparison of inactivation of wild-type and mutant enzymes)
Variants: E318A (the exposure of mutant enzyme to leukotriene A4, leukotriene methyl ester or leukotriene ethyl ester results in covalent modification of peptide K21 to the same extent as for wild-type enzyme); Y378F (mutant is only partially protected against inactivation by leukotriene methyl ester and leukotriene ethyl ester); Y378Q (mutant is only partially protected against inactivation by leukotriene methyl ester and leukotriene ethyl ester)
Application: medicine (the enzyme catalyses the hydrolysis of leukotriene A4 into the proinflammatory substance leukotriene B4)